Lmo2 (MGI:MGI:102811)
Organism: Mus musculus
Type: Gene Ontology causal activity model

Annotated activities:
- Lmo2 has chromatin binding; input Runx1 [direct assay: PMID 18184866]
- Lmo2 has chromatin binding; input Hba-a1 [direct assay: PMID 19011221]
- Lmo2 has chromatin binding; input Hbb-b1 [direct assay: PMID 19011221]
- Lmo2 acts causally upstream of or within embryonic hemopoiesis [genetic interaction: PMID 10631184]
- Lmo2 acts causally upstream of or within positive regulation of transcription by RNA polymerase II [genetic interaction: PMID 18184866]
- Lmo2 has protein binding; input Id1 [physical interaction: PMID 20231428]
- Lmo2 has protein binding; input Tal1 [physical interaction: PMID 19323994]
- Lmo2 has protein binding; input Rlim [physical interaction: PMID 10431247]
- Lmo2 has transcription factor binding; input Deaf1 [physical interaction: PMID 9860983]
Other statements:
- Lmo2 (located in nucleus) [direct assay: PMID 19011221]